SBML model, repository matthiaskoenig/sbmlutils: Top level model

Diauxic Growth Model
Description
Dynamic Flux Balance Analysis of Diauxic Growth in Escherichia coli
The key variables in the mathematical model of the metabolic network are the glucose concentration (Glcxt), the acetate concentration (Ac), the biomass concentration (X), and the oxygen concentration (O2) in the gas phase.
This file has been produced by Matthias Koenig.
Copyright © 2017 Matthias Koenig
Redistribution and use of any part of this model, with or without modification, are permitted provided that the following conditions are met:
Redistributions of this SBML file must retain the above copyright notice, this list of conditions and the following disclaimer.
Redistributions in a different form must reproduce the above copyright notice, this list of conditions and the following disclaimer in the documentation and/or other materials provided with the distribution.

Compartments: bioreactor (size 1)

Species
- glucose: symbol Glcxt; initial 10.8
- acetate: symbol Ac; initial 0.4
- oxygen: symbol O2; initial 0.21
- biomass: symbol X; initial 0.001
- S_dummy: initial 0

Reactions
1. vGlcxt dummy: (nothing) => S_dummy
2. vO2 dummy: (nothing) => S_dummy
3. vAc dummy: (nothing) => S_dummy
4. vX dummy: (nothing) => S_dummy

Rules and equations
- vGlcxt = dummy_vGlcxt
- vAc = dummy_vAc
- vO2 = dummy_vO2
- vX = dummy_vX

Parameters
ub_vGlcxt (ub vGlcxt) = 10 10^-3 mole 3600*second^-1 gram^-1